2-Hydroxyisophthalic acid <=> Salicylate + CO2
KEGG reaction R06925

Equation
2-Hydroxyisophthalic acid <=> Salicylate + CO2

Compounds
  CO2 (C00011, CO2)
  Salicylate (C00805, C7H6O3)
  2-Hydroxyisophthalic acid (C14097, C8H6O5)

Substrate-product pairs
  Salicylate / 2-Hydroxyisophthalic acid (RC00390)

Pathways
  Naphthalene degradation (map00626)
  Microbial metabolism in diverse environments (map01120)

Enzymes
  (EC 4.1.1.-)

Comment
  2-hydroxyisophthalate decarboxylase
